A biochemical reaction

Equation:
Long-chain acyl-[acyl-carrier protein] + H2O <=> Acyl-carrier protein + Long-chain fatty acid

Compounds:
- H2O (C00001, H2O)
- Acyl-carrier protein (C00229, HSR)
- Long-chain fatty acid (C00638, C3H5O2R)
- Long-chain acyl-[acyl-carrier protein] (C20683, C3H4OSR2)

Substrate-product pairs:
- Long-chain fatty acid / Long-chain acyl-[acyl-carrier protein] (RC00014)
- Acyl-carrier protein / Long-chain acyl-[acyl-carrier protein] (RC00039)

Pathways:
- Fatty acid biosynthesis (map00061)

Name of this reaction: long-chain acyl-[acyl-carrier protein] hydrolase
KEGG reaction R12329

Enzymes:
- oleoyl-[acyl-carrier-protein] hydrolase (EC 3.1.2.14)
- dodecanoyl-[acyl-carrier-protein] hydrolase (EC 3.1.2.21)

Orthologs:
- medium-chain acyl-[acyl-carrier-protein] hydrolase (MCH, K01071): human OLAH
- fatty acyl-ACP thioesterase B (FATB, K10781): Arabidopsis FATB
- fatty acyl-ACP thioesterase A (FATA, K10782): Arabidopsis FaTA, AT4G13050

Comment:
- general reaction
